Nitrate reduction (denitrification) in Cupriavidus necator (strain ATCC 17699 / DSM 428 / KCTC 22496 / NCIMB 10442 / H16 / Stanier 337) (Ralstonia eutropha)

Class: Nitrogen metabolism

Regulator: Nitric oxide reductase transcription regulator NorR1, gene norR1 (PHG246), UniProt Q9K4V0
  Function: Required for the nitric oxide (NO) induced expression of NO reductase. Not required for expression of 2 other pathway members, nitrate reductase (nirS) and nitrous oxide reductase (nosZ).
Regulator: Nitric oxide reductase transcription regulator NorR2, gene norR2 (H16_B2325), UniProt Q9K4U8
  Function: Required for the nitric oxide (NO) induced expression of NO reductase. Not required for expression of 2 other pathway members, nitrate reductase (nirS) and nitrous oxide reductase (nosZ).

Sub-pathway: dinitrogen from nitrate
Step 4 of 4: Nitrous-oxide reductase, gene nosZ (PHG252), UniProt Q59105, EC 1.7.2.4
  N2 + 2 Fe(III)-[cytochrome c] + H2O = nitrous oxide + 2 Fe(II)-[cytochrome c] + 2 H(+) [RHEA:43108]
  Cofactors: binuclear copper center (CuA), [4Cu-S] cluster, Ca(2+)
  Location: Periplasm
